# Ferritin heavy chain (gene FTH1, UniProt O46414, BMDBP00671)

Organism: Bos taurus
Type: enzyme
EC: 1.16.3.1
General function: Inorganic ion transport and metabolism
Specific function: Stores iron in a soluble, non-toxic, readily available form. Important for iron homeostasis. Has ferroxidase activity. Iron is taken up in the ferrous form and deposited as ferric hydroxides after oxidation. Also plays a role in delivery of iron to cells. Mediates iron uptake in capsule cells of the developing kidney (By similarity).

## Associated metabolites
Iron